MNXR179180: aminopeptidase (gly-asn)

Reaction: L-asparagine (MNXM1107821) + glycine (MNXM29) = gly-L-asn (MNXM525978) + H2O (WATER)
Not balanced or not checked.
Compounds:
- L-asparagine (MNXM1107821; chebi:58048), C4H8N2O3, charge 0, SMILES NC(=O)C[C@H]([NH3+])C(=O)[O-]
- glycine (MNXM29; chebi:57305), C2H5NO2, charge 0, SMILES [NH3+]CC(=O)[O-]
- gly-L-asn (MNXM525978; seedM:cpd29690)
- H2O (WATER; mnx:WATER), H2O, charge 0, SMILES [H]O[H]

The same reaction in each source database:
- ModelSEED rxn30245 (aminopeptidase (gly-asn); AMPEPGN): H2O + gly-L-asn = Glycine + L-Asparagine
